Combinational Inhibition of MEK and AKT Synergistically Induces Melanoma Stem Cell Apoptosis and Blocks NRAS Tumor Growth
Combinational Inhibition of MEK and AKT Synergistically Induces Melanoma Stem Cell Apoptosis and Blocks NRAS Tumor Growth. Ryyan Alobaidi, et al. Cells. 2025 Feb;14(4). PMC11852824, F10

PI3K/AKT/Bcl2 and MAPK family pro-survival signaling pathway in CD133+ melanoma stem cells (MICs) and possible therapeutic targets

Candidate Homo sapiens genes, from OCR of the figure and alias matching: NRAS, BRAF, BAD, FOS, BAX
